Organism: Homo sapiens

Regulation collected from pathway and interaction resources:
AURKB (Aurora kinase B) activates [this gene product] [PhosphoSite, SIGNOR, iPTMnet; PMID 24482237, 25336641]
PLK1 (Serine/threonine-protein kinase PLK1) activates [this gene product] [PhosphoSite, REACH, RLIMS-P, SIGNOR, Sparser, Wang, iPTMnet; PMID 18694934]
AR (Androgen receptor) regulates transcription of [this gene product] [HTRIdb; PMID 20610535]
Phosphorylation at Thr540 by AURKB [PhosphoSite]
Phosphorylation at Ser543 by AURKB [PhosphoSite]
Phosphorylation at Thr544 by AURKB [PhosphoSite, SIGNOR; PMID 24482237]
Phosphorylation at Ser546 by AURKB [PhosphoSite]
Phosphorylation at Thr574 by PLK1 [PhosphoSite, REACH, RLIMS-P, SIGNOR, Sparser; PMID 18694934]
Phosphorylation at Thr620 by AURKB [PhosphoSite]
Phosphorylation at Ser645 by AURKB [PhosphoSite]
Phosphorylation at Ser697 by AURKB [PhosphoSite]
Binding partners, no direction known: CEP55 [HuRI, IntAct; PMID 25416956, 31515488, 32296183]

Intercellular roles and location: intracellular

Target: PLEKHG6
Identifier: Q3KR16
Protein name: Pleckstrin homology domain-containing family G member 6